Silicon Dioxide
Bos taurus, Comparative Toxicogenomics Database, MeSH D012822

Silicon Dioxide binds to protein:
- ALB (PMID 32600046)

Effects on cell and tissue processes:
- [Silicon Dioxide analog co-treated with ALB protein] results in increased cell death, in Macrophages, Cell Line (PMID 24737200)
- [Silicon Dioxide co-treated with ALB protein] results in increased cell death, in Macrophages, Cell Line (PMID 24737200)
- Silicon Dioxide affects response to heat, in Cell-Free System (PMID 32600046)
- [Silicon Dioxide affects response to heat] which affects the folding of ALB protein, in Cell-Free System (PMID 32600046)
